MNXR103637: Amino-Acid N-Acetyltransferase

Reaction: acetyl-CoA (MNXM1104266) + L-cysteine (MNXM738068) = H(+) (MNXM1) + CoA (MNXM727276) + N-acetyl-L-cysteine (MNXM98606)
Mass and charge balanced.
Compounds:
- acetyl-CoA (MNXM1104266; chebi:57288), C23H34N7O17P3S, charge -4, SMILES CC(=O)SCCNC(=O)CCNC(=O)[C@H](O)C(C)(C)COP(=O)([O-])OP(=O)([O-])OC[C@H]1O[C@@H](N2C=NC3=C2N=CN=C3N)[C@H](O)[C@@H]1OP(=O)([O-])[O-]
- L-cysteine (MNXM738068; chebi:35235), C3H7NO2S, charge 0, SMILES [NH3+][C@@H](CS)C(=O)[O-]
- H(+) (MNXM1; mnx:PROTON), H, charge 1, SMILES [H+]
- CoA (MNXM727276; chebi:57287), C21H32N7O16P3S, charge -4, SMILES CC(C)(COP(=O)([O-])OP(=O)([O-])OC[C@H]1O[C@@H](N2C=NC3=C2N=CN=C3N)[C@H](O)[C@@H]1OP(=O)([O-])[O-])[C@@H](O)C(=O)NCCC(=O)NCCS
- N-acetyl-L-cysteine (MNXM98606; chebi:78236), C5H8NO3S, charge -1, SMILES CC(=O)N[C@@H](CS)C(=O)[O-]

The same reaction in each source database:
- BiGG RE2223M (Amino-Acid N-Acetyltransferase): Coenzyme A + H+ + N-acetyl-L-cysteine = Acetyl-CoA + L-Cysteine
- VMH RE2223M: Acetyl-CoA + L-cysteine => h + Coenzyme A + N-acetyl-L-cysteine
